BTK (Bruton tyrosine kinase)
Homo sapiens, CollecTRI2

Regulator class: candidate transcription cofactor
Content: signed links from curated resources and from text mining of abstracts (ExTRI2); counts in brackets are statements of an increase or a decrease

Activated targets (113):
- CCL8 (C-C motif chemokine ligand 8): ExTRI2; PMID 38200243
- HAVCR2 (hepatitis A virus cellular receptor 2): ExTRI2 (2 up, 0 down); PMID 27439518
- EIF2AK4 (eukaryotic translation initiation factor 2 alpha kinase 4): ExTRI2; PMID 34280258
- CTNNB1 (catenin beta 1): ExTRI2; PMID 24436419, 34890967
- CCL19 (C-C motif chemokine ligand 19): ExTRI2; PMID 28424405
- SLC3A2 (solute carrier family 3 member 2): ExTRI2; PMID 33152913
- CTTN (cortactin): ExTRI2; PMID 28419476
- IL21 (interleukin 21): ExTRI2; PMID 23169140
- ITK (IL2 inducible T cell kinase): ExTRI2; PMID 22761113
- CD40 (CD40 molecule): ExTRI2; PMID 30093506
- DDC (dopa decarboxylase): ExTRI2; PMID 28686599
- POU5F1 (POU class 5 homeobox 1): ExTRI2; PMID 25589346
- MAPK1 (mitogen-activated protein kinase 1): ExTRI2 (4 up, 0 down); PMID 31365830, 35443935, 27903679, 34424317
- DAD1 (defender against cell death 1): ExTRI2; PMID 27157620
- PIP5K1C (phosphatidylinositol-4-phosphate 5-kinase type 1 gamma): ExTRI2; PMID 28879546
- LYN (LYN proto-oncogene, Src family tyrosine kinase): ExTRI2; PMID 9294206
- CDK2 (cyclin dependent kinase 2): ExTRI2; PMID 28905990
- PTGS2 (prostaglandin-endoperoxide synthase 2): ExTRI2; PMID 31247078
- STAT5A (signal transducer and activator of transcription 5A): ExTRI2 (3 up, 0 down); PMID 11413148, 15254422, 25605370
- SYK (spleen associated tyrosine kinase): ExTRI2 (2 up, 0 down); PMID 35573643
- CCND1 (cyclin D1): ExTRI2; PMID 28905990
- IL18 (interleukin 18): ExTRI2 (2 up, 0 down); PMID 19342689, 22281426
- SELP (selectin P): ExTRI2 (2 up, 0 down); PMID 33851389, 35326454
- IL1B (interleukin 1 beta): ExTRI2 (8 up, 0 down); PMID 25634698, 16517732, 34895246, 37438842, 21113169, 29587203, 31646085
- PLCG2 (phospholipase C gamma 2): ExTRI2 (19 up, 4 down); PMID 12842985, 15728476, 10933392, 11226282, 33419778, 35196427, 18566394, 17372989 and 31 more
- BCL2 (BCL2 apoptosis regulator): ExTRI2 (5 up, 0 down); PMID 27157620, 28615297, 11884437
- PAWR (pro-apoptotic WT1 regulator): ExTRI2; PMID 29695515
- CHUK (component of inhibitor of nuclear factor kappa B kinase complex): ExTRI2; PMID 25170774
- TBK1 (TANK binding kinase 1): ExTRI2; PMID 25704810
- MAPK14 (mitogen-activated protein kinase 14): ExTRI2 (2 up, 0 down); PMID 9305846, 9108083, 31837347
- MRC1 (mannose receptor C-type 1): ExTRI2; PMID 37438842
- CEBPA (CCAAT enhancer binding protein alpha): ExTRI2; PMID 21063022
- CXCL13 (C-X-C motif chemokine ligand 13): ExTRI2 (2 up, 0 down); PMID 28424405, 36217194
- MAPK8 (mitogen-activated protein kinase 8): ExTRI2 (8 up, 0 down); PMID 9642236, 9108083, 9556577, 31837347, 9712046
- CD14 (CD14 molecule): ExTRI2; PMID 15885131
- CD80 (CD80 molecule): ExTRI2; PMID 30761150
- CYBB (cytochrome b-245 beta chain): ExTRI2; PMID 33168411
- HCAR3 (hydroxycarboxylic acid receptor 3): ExTRI2; PMID 30416684
- FCGR2A (Fc gamma receptor IIa): ExTRI2; PMID 31809536
- RELA (RELA proto-oncogene, NF-kB subunit): ExTRI2 (2 up, 0 down); PMID 37979447, 25565020
- IL17A (interleukin 17A): ExTRI2; PMID 31982823
- CEBPB (CCAAT enhancer binding protein beta): ExTRI2; PMID 21063022
- MYC (MYC proto-oncogene, bHLH transcription factor): ExTRI2 (3 up, 1 down); PMID 29567799, 35306137, 25589346, 25605370
- MS4A1 (membrane spanning 4-domains A1): ExTRI2 (2 up, 0 down); PMID 29721381, 27480113
- IGHD (immunoglobulin heavy constant delta): ExTRI2; PMID 19214191
- IL2 (interleukin 2): ExTRI2 (2 up, 0 down); PMID 9556577, 10852954
- CD69 (CD69 molecule): ExTRI2 (3 up, 1 down); PMID 32986868, 23967355, 37691236, 22589540
- NFE2L2 (NFE2 like bZIP transcription factor 2): ExTRI2; PMID 36693553
- KITLG (KIT ligand): ExTRI2; PMID 32336682
- LCP1 (lymphocyte cytosolic protein 1): ExTRI2; PMID 24009233
- CDKN2A (cyclin dependent kinase inhibitor 2A): ExTRI2; PMID 34160250
- SH3BP5 (SH3 domain binding protein 5): ExTRI2; PMID 21844199
- MPO (myeloperoxidase): ExTRI2; PMID 21063022
- NOS2 (nitric oxide synthase 2): ExTRI2 (4 up, 0 down); PMID 28487990, 33168411, 10438910, 24465735
- GPLD1 (glycosylphosphatidylinositol specific phospholipase D1): ExTRI2; PMID 11380624
- RAC1 (Rac family small GTPase 1): ExTRI2; PMID 11943162
- CDK6 (cyclin dependent kinase 6): ExTRI2; PMID 28905990
- VAV1 (vav guanine nucleotide exchange factor 1): ExTRI2; PMID 19109164
- PRRT2 (proline rich transmembrane protein 2): ExTRI2; PMID 12679936
- NLRP3 (NLR family pyrin domain containing 3): ExTRI2 (5 up, 0 down); PMID 35977799, 34554188, 28216434, 33718366, 29101212, 33831782, 33131902, 34706199
- UGCG (UDP-glucose ceramide glucosyltransferase): ExTRI2; PMID 22927247
- BCL2L1 (BCL2 like 1): ExTRI2 (10 up, 1 down); PMID 12459462, 8855292, 27157620, 15939795, 28615297, 12563258, 28905990
- PRMT5 (protein arginine methyltransferase 5): ExTRI2; PMID 31123343
- GPX4 (glutathione peroxidase 4): ExTRI2; PMID 36693553
- WAS (WASP actin nucleation promoting factor): ExTRI2; PMID 11557038, 24223520, 10590061
- LAMP1 (lysosome associated membrane protein 1): ExTRI2; PMID 22589540
- IRF3 (interferon regulatory factor 3): ExTRI2; PMID 25704810
- CCND2 (cyclin D2): ExTRI2 (3 up, 0 down); PMID 12700661, 12563258
- CD274 (CD274 molecule): ExTRI2 (3 up, 0 down); PMID 30209121, 31382969, 30821551
- IL6 (interleukin 6): ExTRI2 (7 up, 2 down); PMID 31365830, 20394076, 25634698, 17932028, 17082638, 21113169, 29203270, 18848985
- IL10 (interleukin 10): ExTRI2 (13 up, 1 down); PMID 27792904, 34858727, 17082638, 17207856, 30209121, 26096907, 30761150, 37114129 and 3 more
- SHC1 (SHC adaptor protein 1): ExTRI2; PMID 30819907
- REC8 (REC8 meiotic cohesin complex component): ExTRI2; PMID 34890967
- NANOG (Nanog homeobox): ExTRI2; PMID 25589346
- CD5 (CD5 molecule): ExTRI2; PMID 14597404
- CCL2 (C-C motif chemokine ligand 2): ExTRI2; PMID 29587203
- HMOX1 (heme oxygenase 1): ExTRI2 (9 up, 0 down); PMID 21677132, 25077631, 36693553
- GP6 (glycoprotein VI platelet): ExTRI2; PMID 23704133
- ITPR3 (inositol 1,4,5-trisphosphate receptor type 3): ExTRI2; PMID 33127334
- TP73 (tumor protein p73): ExTRI2; PMID 30245853
- CSF2RA (colony stimulating factor 2 receptor subunit alpha): ExTRI2; PMID 31676420, 18523268
- GZMB (granzyme B): ExTRI2; PMID 22589540
- PLCG1 (phospholipase C gamma 1): ExTRI2 (2 up, 0 down); PMID 30765477, 15939795
- PROM1 (prominin 1): ExTRI2; PMID 27564106
- CXCL12 (C-X-C motif chemokine ligand 12): ExTRI2; PMID 28424405
- IRF1 (interferon regulatory factor 1): ExTRI2 (2 up, 0 down); PMID 25170774
- CDC73 (cell division cycle 73): ExTRI2; PMID 19471023
- CD9 (CD9 molecule): ExTRI2; PMID 16116178
- ACP5 (acid phosphatase 5, tartrate resistant): ExTRI2; PMID 31512826
- IRF4 (interferon regulatory factor 4): ExTRI2 (2 up, 0 down); PMID 22698399, 27799566
- EZH2 (enhancer of zeste 2 polycomb repressive complex 2 subunit): ExTRI2; PMID 24811343
- ORAI1 (ORAI calcium release-activated calcium modulator 1): ExTRI2; PMID 33127334
- JAK2 (Janus kinase 2): ExTRI2; PMID 32824276
- IL33 (interleukin 33): ExTRI2; PMID 30664693
- CXCR4 (C-X-C motif chemokine receptor 4): ExTRI2 (3 up, 0 down); PMID 31396324, 26582643
- CD86 (CD86 molecule): ExTRI2 (4 up, 0 down); PMID 23967355, 27226091, 30093506, 37438842, 36538993
- RBM5 (RNA binding motif protein 5): ExTRI2; PMID 24811343
- SPI1 (Spi-1 proto-oncogene): ExTRI2; PMID 21063022
- ITGAL (integrin subunit alpha L): ExTRI2; PMID 30416684
- CDKN1A (cyclin dependent kinase inhibitor 1A): ExTRI2; PMID 34160250
- MDM2 (MDM2 proto-oncogene): ExTRI2; PMID 29290977
- AICDA (activation induced cytidine deaminase): ExTRI2 (2 up, 0 down); PMID 18849077, 26725861, 19157556
- AKT1 (AKT serine/threonine kinase 1): ExTRI2 (8 up, 5 down); PMID 30765477, 35443935, 30413649, 10521450, 37025922, 34890967, 36897912, 16219693 and 6 more
- BCL6 (BCL6 transcription repressor): ExTRI2 (2 up, 0 down); PMID 26725861, 28615297
- RHOA (ras homolog family member A): ExTRI2; PMID 30416684
- MTOR (mechanistic target of rapamycin kinase): ExTRI2 (2 up, 0 down); PMID 30413649, 31508518, 28615297
- TNF (tumor necrosis factor): ExTRI2 (17 up, 3 down); PMID 29567473, 10852954, 16517732, 25634698, 12810683, 37337447, 21611196, 18025155 and 6 more
- PCNA (proliferating cell nuclear antigen): ExTRI2; PMID 9200448
- ELANE (elastase, neutrophil expressed): ExTRI2; PMID 21063022
- TP53 (tumor protein p53): ExTRI2 (3 up, 1 down); PMID 29290977, 30245853, 27630139, 31736210
- PIWIL1 (piwi like RNA-mediated gene silencing 1): ExTRI2; PMID 24436419
- CDK4 (cyclin dependent kinase 4): ExTRI2; PMID 28905990
- SOX2 (SRY-box transcription factor 2): ExTRI2 (2 up, 0 down); PMID 26036311, 25589346

Repressed targets (39):
- STAT3 (signal transducer and activator of transcription 3): ExTRI2 (2 up, 3 down); PMID 17367410, 9751072, 37202419, 28424405
- VEGFA (vascular endothelial growth factor A): ExTRI2 (1 up, 1 down); PMID 28424405, 31644524
- HDAC2 (histone deacetylase 2): ExTRI2; PMID 36827920
- ABL1 (ABL proto-oncogene 1, non-receptor tyrosine kinase): ExTRI2; PMID 3916923
- IFNB1 (interferon beta 1): ExTRI2 (4 up, 1 down); PMID 28275134, 25170774
- XBP1 (X-box binding protein 1): ExTRI2 (1 up, 1 down); PMID 26417435, 26725861
- MMP9 (matrix metallopeptidase 9): ExTRI2 (4 up, 2 down); PMID 33760219, 29364178, 32494164
- CASP3 (caspase 3): ExTRI2; PMID 28905990
- ADM (adrenomedullin): ExTRI2; PMID 3116416
- CR2 (complement C3d receptor 2): ExTRI2; PMID 11371362
- NFATC1 (nuclear factor of activated T cells 1): ExTRI2 (1 up, 1 down); PMID 31427888, 18281276
- ARG1 (arginase 1): ExTRI2; PMID 37438842
- BAX (BCL2 associated X, apoptosis regulator): ExTRI2; PMID 28905990
- TNFRSF8 (TNF receptor superfamily member 8): ExTRI2 (1 up, 2 down); PMID 22088613
- DCTN6 (dynactin subunit 6): ExTRI2; PMID 28915637
- WASL (WASP like actin nucleation promoting factor): ExTRI2; PMID 24223520
- IFNG (interferon gamma): ExTRI2 (5 up, 3 down); PMID 22589540, 31511358, 29203270, 36484163, 9878216, 22281426
- ETS1 (ETS proto-oncogene 1, transcription factor): ExTRI2 (0 up, 4 down); PMID 26209625, 24929000, 36445360
- COL11A2 (collagen type XI alpha 2 chain): ExTRI2; PMID 28905990
- HCK (HCK proto-oncogene, Src family tyrosine kinase): ExTRI2; PMID 35639855
- CD79A (CD79a molecule): ExTRI2 (1 up, 1 down); PMID 34323286, 25589397
- NFKBIA (NFKB inhibitor alpha): ExTRI2; PMID 8090000
- TLR9 (toll like receptor 9): ExTRI2; PMID 17725607, 24375473
- CHEK2 (checkpoint kinase 2): ExTRI2; PMID 28615297
- IL4 (interleukin 4): ExTRI2 (1 up, 1 down); PMID 37160943, 19688741
- CD19 (CD19 molecule): ExTRI2; PMID 37171599
- FOXO1 (forkhead box O1): ExTRI2 (0 up, 2 down); PMID 17202334
- PTPRC (protein tyrosine phosphatase receptor type C): ExTRI2; PMID 16461747
- NR1I3 (nuclear receptor subfamily 1 group I member 3): ExTRI2; PMID 37171599
- BGLAP (bone gamma-carboxyglutamate protein): ExTRI2; PMID 25230818
- MMP2 (matrix metallopeptidase 2): ExTRI2 (1 up, 1 down); PMID 32494164
- CCL3 (C-C motif chemokine ligand 3): ExTRI2; PMID 35595730
- INPP5D (inositol polyphosphate-5-phosphatase D): ExTRI2 (1 up, 1 down); PMID 30341350, 24465735
- XIAP (X-linked inhibitor of apoptosis): ExTRI2; PMID 28905990
- SP7 (Sp7 transcription factor): ExTRI2; PMID 25230818
- PRDX1 (peroxiredoxin 1): ExTRI2; PMID 18070609
- MCL1 (MCL1 apoptosis regulator, BCL2 family member): ExTRI2 (1 up, 1 down); PMID 27095788, 28905990, 32093809
- IL27 (interleukin 27): ExTRI2; PMID 17725607
- CCL4 (C-C motif chemokine ligand 4): ExTRI2; PMID 35595730

Targets with no sign in the literature, given a positive sign by the database's default rules (43):
- PRKCE (protein kinase C epsilon): ExTRI2; PMID 9148913
- LRP1 (LDL receptor related protein 1): ExTRI2; PMID 30571407, 23596312
- TMPRSS2 (transmembrane serine protease 2): ExTRI2; PMID 34209188
- TBX21 (T-box transcription factor 21): ExTRI2; PMID 18849077
- CCNG2 (cyclin G2): ExTRI2; PMID 17202334
- TMSB4Y (thymosin beta 4 Y-linked): ExTRI2; PMID 8838802
- HDAC1 (histone deacetylase 1): ExTRI2; PMID 36274467
- IL2RA (interleukin 2 receptor subunit alpha): ExTRI2; PMID 11884435
- CLEC7A (C-type lectin domain containing 7A): ExTRI2; PMID 25379804
- GTF2I (general transcription factor IIi): ExTRI2; PMID 9012831, 9521869, 14623887, 11373296
- BCL2L11 (BCL2 like 11): ExTRI2; PMID 32093809
- HSPG2 (heparan sulfate proteoglycan 2): ExTRI2; PMID 37025922
- C1QA (complement C1q A chain): ExTRI2; PMID 23596312
- WIPF1 (WAS/WASL interacting protein family member 1): ExTRI2; PMID 25413351
- ITGA4 (integrin subunit alpha 4): ExTRI2; PMID 37439706
- ACE2 (angiotensin converting enzyme 2): ExTRI2; PMID 34209188
- CTLA4 (cytotoxic T-lymphocyte associated protein 4): ExTRI2; PMID 35759759
- EP300 (EP300 lysine acetyltransferase): ExTRI2; PMID 36274467
- PHB2 (prohibitin 2): ExTRI2; PMID 11373296
- ABCA1 (ATP binding cassette subfamily A member 1): ExTRI2; PMID 29925955
- TXK (TXK tyrosine kinase): ExTRI2; PMID 30030853
- SYCP3 (synaptonemal complex protein 3): ExTRI2; PMID 3872416, 2984575
- CALR (calreticulin): ExTRI2; PMID 23596312
- SPN (sialophorin): ExTRI2; PMID 11884435
- CARD11 (caspase recruitment domain family member 11): ExTRI2; PMID 26540570, 30508305
- MALT1 (MALT1 paracaspase): ExTRI2; PMID 26540570
- MCOLN2 (mucolipin TRP cation channel 2): ExTRI2; PMID 16137664
- GAB1 (GRB2 associated binding protein 1): ExTRI2; PMID 33786575
- SF3B1 (splicing factor 3b subunit 1): ExTRI2; PMID 30508305
- FOS (Fos proto-oncogene, AP-1 transcription factor subunit): ExTRI2; PMID 9556577
- SRF (serum response factor): ExTRI2; PMID 12912915
- BCR (BCR activator of RhoGEF and GTPase): ExTRI2; PMID 10811867
- GJA1 (gap junction protein alpha 1): ExTRI2; PMID 37189407
- CALM1 (calmodulin 1): ExTRI2; PMID 23967355
- MYO1E (myosin IE): ExTRI2; PMID 16137664
- EPHB2 (EPH receptor B2): ExTRI2; PMID 36897912
- ERBB2 (erb-b2 receptor tyrosine kinase 2): ExTRI2; PMID 36913160
- SASH1 (SAM and SH3 domain containing 1): ExTRI2; PMID 16137664
- HPX (hemopexin): ExTRI2; PMID 30571407
- LMO7 (LIM domain 7): ExTRI2; PMID 16137664
- RICTOR (RPTOR independent companion of MTOR complex 2): ExTRI2; PMID 31508518
- CD38 (CD38 molecule): ExTRI2; PMID 35985681
- CD2 (CD2 molecule): ExTRI2; PMID 11884435
